Organism: Saccharomyces cerevisiae (strain YJM789) (Baker's yeast)

Sub-pathway: (S)-malate from isocitrate
Step 2 of 2: Malate synthase 1, gene MLS1, UniProt A6ZRW6, EC 2.3.3.9
  glyoxylate + acetyl-CoA + H2O = (S)-malate + CoA + H(+) [RHEA:18181]
  Cofactors: Mg(2+)
  Location: Peroxisome matrix
  Function: Malate synthase which takes part in the glyoxylate cycle (By similarity). MLS1 activity is essential for cells to grow on oleic acid as a sole carbon source (By similarity). Two steps of the glyoxylate cycle take place in the cytosol, the splitting of isocitrate into succinate and glyoxylate, and the dehydrogenation of malate to oxaloacetate (By similarity). However, the formation of malate from glyoxylate and acetyl-CoA undertaken MLS1, occurs in the peroxisomes when cells are grown on oleic acid (By similarity). The source of acetyl-CoA being either peroxisomal when breaking down fatty acids, or cytosolic when extra-cellular two-carbon substrates are used, therefore, although not strictly essential, the peroxisomal localization of MLS1 appears to be advantageous for cells growing on oleic acid, in that acetyl-CoA production and utilization are thereby intimately compartmentalized together to increase efficiency (By similarity).
  Evidence for the pathway: by similarity

Pathway: glyoxylate cycle (carbohydrate metabolism) in Saccharomyces cerevisiae (strain YJM789) (Baker's yeast).
